Curated chemical-gene interactions, Comparative Toxicogenomics Database
Organism: Homo sapiens

The compound results in decreased expression of mRNA:
- GRIN1, LPO, MTOR, OLIG2, SHANK2, SLC6A4 (PMID 34748853)

Interactions in context:
- CYP2C8 protein results in increased hydroxylation of the compound (PMID 15843491)
- CYP2C9 protein results in increased hydroxylation of the compound (PMID 15843491)
- [the compound co-treated with Pyrimethamine] results in decreased expression of IL6 protein (PMID 37722575)
- [Trimethoprim co-treated with the compound] results in increased expression of IL6 protein (PMID 10888991)
- NAT2 protein results in increased acetylation of the compound (PMID 15843491)

Effects on cell and tissue processes:
- the compound affects cellular calcium ion homeostasis, in Neurons, Cell Line, Tumor (PMID 34748853)
- [the compound affects cellular calcium ion homeostasis] which results in increased abundance of Calcium, in Neurons, Cell Line, Tumor (PMID 34748853)
- the compound results in increased cellular metabolic process, in Neurons, Cell Line, Tumor (PMID 34748853)
- the compound affects reactive oxygen species metabolic process, in Neurons, Cell Line, Tumor (PMID 34748853)
- [the compound affects reactive oxygen species metabolic process] which results in increased abundance of Reactive Oxygen Species, in Neurons, Cell Line, Tumor (PMID 34748853)

Compound: Sulfadiazine (MeSH D013411)
